KCNU1 (Homo sapiens): relations recorded in Comparative Toxicogenomics Database

KCNU1 is affected by Arsenic Trioxide [PMID 26705709]; N(alpha)-methyl-L-tryptophan [PMID 31054353]; Rosmarinic Acid [PMID 30009954]; S-(1,2-dichlorovinyl)-L-cysteine [PMID 35811015]; benzo[a]pyrene [PMID 27901495]; lipopolysaccharide [PMID 35811015].